LMNA
Type: protein
Organism: Homo sapiens
Identifier: P02545
Protein name: Prelamin-A/C

Curated causal relations that act on it:
CDK1 (Cyclin-dependent kinase 1) up-regulates LMNA by phosphorylation at Ser392 (ERLRLSPsPTSQRSR), Ser390 (EEERLRLsPSPTSQR), Ser22 (QASSTPLsPTRITRL).
  Evidence (PMID 18815303; Homo sapiens): Phosphorylation by mitotic cdc2 kinase at ser-22, ser-390, and ser-392 residues on lamin a/c, or by protein kinase c (pkc) during apoptosis, leads to the depolymerization of lamin (disassembly of the nuclear lamina), which may lead to their release from the inm

PRKCA (Protein kinase C alpha type) up-regulates the activity of LMNA by phosphorylation at Ser404 (RSRGRASsHSSQTQG), Ser403 (QRSRGRAsSHSSQTQ).
  Evidence (PMID 7925482; in vitro): Mutation of both Ser-403/Ser-404 within a PKC motif flanking the nuclear localization signal inhibits transport of mutant lamin A to the nucleus in 64% of the cells. It is proposed that phosphorylation of the motif in vivo positively regulates nuclear localization together with the nuclear localization sequence.

SRC (Proto-oncogene tyrosine-protein kinase Src) up-regulates the activity of LMNA by phosphorylation at Tyr45 (LNDRLAVyIDRVRSL).
  Evidence (PMID 34385357; Homo sapiens): In this study, we found that the constitutively active Src Y527F mutant caused the disassembly of lamin A/C. We demonstrate that Src directly phosphorylates lamin A mainly at Tyr45 both in vitro and in intact cells.

CASP6 (Caspase-6) down-regulates LMNA by cleavage.
  Evidence (PMID 11058599; Homo sapiens): Lamin a breakdown is largely mediated by caspase-6 during the execution phase of apoptosis.

Caspase 6 complex (complex: CASP6) down-regulates LMNA by cleavage.
  Evidence (PMID 11058599; Homo sapiens): Lamin a breakdown is largely mediated by caspase-6 during the execution phase of apoptosis.

PRKCA (Protein kinase C alpha type) acts, with unknown effect, on LMNA by phosphorylation at Ser525 (NTWGCGNsLRTALIN).
  Evidence (PMID 8477740; in vitro): An interphase-specific phosphorylation at Ser525 matching the PKC consensus sequence and of peptides phosphorylated by unknown kinases was determined.